MNXR97342: Oleate desaturase (18:2(9Z,12Z)/18:2(9Z,12Z))

Reaction: 2 NADH (MNXM10) + Diacylglyceryl-N,N,N-trimethylhomoserine (18:1(9Z)/18:2(9Z,12Z)) (MNXM146378) + O2 (MNXM735438) = Diacylglyceryl-N,N,N-trimethylhomoserine (18:2(9Z,12Z)/18:2(9Z,12Z)) (MNXM146381) + 2 NAD(+) (MNXM8) + 2 H2O (WATER)
Not balanced or not checked.

The same reaction in each source database:
- BiGG DGTSDS1829Z12Z1829Z12Z2 (Oleate desaturase (18:2(9Z,12Z)/18:2(9Z,12Z))): 2 H2O H2O + 2 Nicotinamide adenine dinucleotide + Diacylglyceryl-N,N,N-trimethylhomoserine (18:2(9Z,12Z)/18:2(9Z,12Z)) = 2 Nicotinamide adenine dinucleotide - reduced + O2 O2 + Diacylglyceryl-N,N,N-trimethylhomoserine (18:1(9Z)/18:2(9Z,12Z))
- ModelSEED rxn34945 (oleate desaturase (18:2(9Z,12Z)/18:2(9Z,12Z)); R_DGTSDS1829Z12Z1829Z12Z2): 2 NADH + O2 + 2 H+ + diacylglyceryl-N,N,N-trimethylhomoserine (18:1(9Z)/18:2(9Z,12Z)) = 2 H2O + 2 NAD + diacylglyceryl-N,N,N-trimethylhomoserine (18:2(9Z,12Z)/18:2(9Z,12Z))
